Cimap3 isoforms 1 and 2 hjd
Organism: Mus musculus
Type: Gene Ontology causal activity model

Activities in causal order:
1. activity of Cimap3 [PMID 20643351]
   is causally upstream of or within, positive effect (+) step 2 (cilium organization) [PMID 20643351]

2. cilium organization
   occurs in: node [PMID 20643351]

3. activity of Cimap3 [PMID 20643351]
   is causally upstream of or within embryonic heart tube left/right pattern formation [PMID 20643351]
Other statements:
- Cimap3 (active in ciliary basal body (part of intermediate epitheliocyte; part of node)) [PMID 20643351]
- Cimap3 (located in cytoplasm (part of adipocyte)) [PMID 20643351]
- Cimap3 (located in nucleus (part of adipocyte)) [PMID 20643351]

Gene products: Cimap3